MNXR113809: O-ureido-D-serine cyclo-ligase (D-cycloserine-forming)

Reaction: CO2 (MNXM13) + ADP (MNXM40333) + D-cycloserine (MNXM59345) + NH4(+) (MNXM729302) + phosphate (MNXM9) = O-ureido-D-serine (MNXM145790) + H(+) (MNXM1) + ATP (MNXM3) + H2O (WATER)
Mass and charge balanced.
EC numbers: 6.3.3.5 (O-ureido-D-serine cyclo-ligase)

The same reaction in each source database:
- KEGG R10470 (O-ureido-D-serine cyclo-ligase (D-cycloserine-forming)): O-Ureido-D-serine + ATP + H2O <=> Cycloserine + CO2 + Ammonia + ADP + Orthophosphate
- MetaCyc RXN-14460: H+ + O-ureido-D-serine + ATP + H2O => D-cycloserine + CO2 + ammonium + ADP + phosphate
- Rhea 36711: O-ureido-D-serine + ATP + H2O + H(+) = D-cycloserine + NH4(+) + ADP + CO2 + phosphate
- ModelSEED rxn40263 (O-ureido-D-serine cyclo-ligase (D-cycloserine-forming)): H2O + ATP + O-Ureido-D-serine = ADP + Phosphate + CO2 + NH3 + Cycloserine
- ModelSEED rxn41740: H2O + ATP + O-Ureido-D-serine = ADP + Phosphate + CO2 + Cycloserine + NH4+
